Nitrogen metabolism in Sungouiella intermedia
Subsystem of sintGEM, a genome-scale metabolic model of Sungouiella intermedia. It holds 4 reactions and 4 genes.

- H2O + L-glutamate + NAD => 2-oxoglutarate + ammonium + H+ + NADH in the cytoplasm. glutamate dehydrogenase (NAD) (EC 1.4.1.2), encoded by YDL215C. PMID 14554197.
- 2-oxoglutarate + ammonium + H+ + NADPH => H2O + L-glutamate + NADP(+) in the cytoplasm. glutamate dehydrogenase (NADP) (EC 1.4.1.4), encoded by YAL062W.
- ammonium + ATP + L-glutamate => ADP + H+ + L-glutamine + phosphate in the cytoplasm. glutamine synthetase (EC 6.3.1.2), encoded by YPR035W. PMID 9611819.
- 2-oxoglutarate + H+ + L-glutamine + NADH => 2 L-glutamate + NAD in the cytoplasm. glutamate synthase (NADH2) (EC 1.4.1.14), encoded by YDL171C. PMID 9657994.

Genes: YDL215C, YAL062W, YDL171C, YPR035W